# xylobiose transport system permease protein
KEGG ortholog K17328
Symbol: bxlG

## Pathways
- ABC transporters (map02010)

## Functional classification
- KEGG Orthology (KO) > Brite Hierarchies > Protein families: signaling and cellular processes > Transporters
- Transporters > ABC transporters, prokaryotic type > Saccharide, polyol, and lipid transporters > Xylobiose transporter

## Cross-references
- COG: COG0395
- TC: 3.A.1.1.21

## References
- Tsujibo H et al. Molecular characterization of a high-affinity xylobiose transporter of Streptomyces thermoviolaceus OPC-520 and its transcriptional regulation. J Bacteriol 186:1029-37 (2004) doi:10.1128/JB.186.4.1029-1037.2004
